Relations of Homo sapiens KRTAP5-9 in Comparative Toxicogenomics Database, through Pathway Commons
This database curates links between chemicals and genes. Its gene-to-gene pairs are inferred by rule, often only because both genes are linked to the same chemical, so the cited papers may not show a direct effect.

KRTAP5-9 is affected by CGP 52608 [PMID 28238834]; aflatoxin B1 [PMID 27153756]; atrazine [PMID 22378314]; benzo[a]pyrene [PMID 27901495, 30157460]; benzo[e]pyrene [PMID 30157460]; bisphenol A [PMID 31715268]; methapyrilene [PMID 30157460].
KRTAP5-9 is in a complex with RORA.